3-deoxy-D-manno-octulosonate biosynthesis in Salmonella schwarzengrund (strain CVM19633)

Class: Carbohydrate biosynthesis

Sub-pathway: 3-deoxy-D-manno-octulosonate from D-ribulose 5-phosphate
Step 2 of 3: 2-dehydro-3-deoxyphosphooctonate aldolase, gene kdsA (SeSA_A1909), UniProt B4TXT8, EC 2.5.1.55
  D-arabinose 5-phosphate + phosphoenolpyruvate + H2O = 3-deoxy-alpha-D-manno-2-octulosonate-8-phosphate + phosphate [RHEA:14053]
  Location: Cytoplasm
  Evidence for the pathway: by sequence model
